Organism: Caenorhabditis elegans

Sub-pathway: CDP-diacylglycerol from sn-glycerol 3-phosphate
Step 1 of 3: Probable glycerol-3-phosphate acyltransferase, mitochondrial, gene acl-6, UniProt Q22949, EC 2.3.1.15
  sn-glycerol 3-phosphate + an acyl-CoA = a 1-acyl-sn-glycero-3-phosphate + CoA [RHEA:15325]
  Location: Mitochondrion membrane; Single-pass membrane protein
Step 2 of 3: Putative 1-acyl-sn-glycerol-3-phosphate acyltransferase acl-1, gene acl-1, UniProt Q93841, EC 2.3.1.51
  a 1-acyl-sn-glycero-3-phosphate + an acyl-CoA = a 1,2-diacyl-sn-glycero-3-phosphate + CoA [RHEA:19709]
  Location: Membrane; Multi-pass membrane protein
  Function: Converts lysophosphatidic acid (LPA) into phosphatidic acid by incorporating an acyl moiety at the sn-2 position of the glycerol backbone.
Step 2 of 3: Putative 1-acyl-sn-glycerol-3-phosphate acyltransferase acl-12, gene acl-12, UniProt Q11087, EC 2.3.1.51
  a 1-acyl-sn-glycero-3-phosphate + an acyl-CoA = a 1,2-diacyl-sn-glycero-3-phosphate + CoA [RHEA:19709]
  Location: Membrane; Multi-pass membrane protein
  Function: Converts lysophosphatidic acid (LPA) into phosphatidic acid by incorporating an acyl moiety at the sn-2 position of the glycerol backbone.
Step 2 of 3: Putative 1-acyl-sn-glycerol-3-phosphate acyltransferase acl-2, gene acl-2, UniProt Q22267, EC 2.3.1.51
  a 1-acyl-sn-glycero-3-phosphate + an acyl-CoA = a 1,2-diacyl-sn-glycero-3-phosphate + CoA [RHEA:19709]
  Location: Membrane; Multi-pass membrane protein
Step 3 of 3: Phosphatidate cytidylyltransferase, mitochondrial, gene Y71F9B.2, UniProt Q9N4G7, EC 2.7.7.41
  a 1,2-diacyl-sn-glycero-3-phosphate + CTP + H(+) => a CDP-1,2-diacyl-sn-glycerol + diphosphate [RHEA:16229]
  Cofactors: Mg(2+), Co(2+), Cu(2+)
  Location: Mitochondrion inner membrane; Peripheral membrane protein; Matrix side
  Function: Catalyzes the formation of CDP-diacylglycerol (CDP-DAG) from phosphatidic acid (PA) in the mitochondrial inner membrane. Required for the biosynthesis of the dimeric phospholipid cardiolipin, which stabilizes supercomplexes of the mitochondrial respiratory chain in the mitochondrial inner membrane.
  Evidence for the pathway: by similarity
Step 3 of 3: Phosphatidate cytidylyltransferase, gene cdgs-1, UniProt P53439, EC 2.7.7.41
  a 1,2-diacyl-sn-glycero-3-phosphate + CTP + H(+) = a CDP-1,2-diacyl-sn-glycerol + diphosphate [RHEA:16229]
  Location: Membrane; Multi-pass membrane protein

Pathway: CDP-diacylglycerol biosynthesis (phospholipid metabolism) in Caenorhabditis elegans.
